Relations of Homo sapiens NELFE in Comparative Toxicogenomics Database, through Pathway Commons
This database curates links between chemicals and genes. Its gene-to-gene pairs are inferred by rule, often only because both genes are linked to the same chemical, so the cited papers may not show a direct effect.

NELFE has its expression controlled by FGF2 [PMID 37664457].
NELFE has its state changed by CYP1A2 [PMID 12814970, 27156127]; CYP1B1 [PMID 15479032, 27156127]; OGA; SLC22A6 [PMID 21244849, 27156127].
NELFE is affected by 2,2',4,4'-Tetrabromodiphenyl ether [PMID 31675489]; 2,4,6-tribromophenol [PMID 31675489]; 2,4-dibromophenyl 2,4,6-tribromophenyl ether [PMID 31675489]; 3,3',5,5'-tetrabromobisphenol A [PMID 31675489]; Arsenic [PMID 25304211]; CGP 52608 [PMID 28238834]; FR900359 [PMID 37730182]; T-2 toxin [PMID 34581912]; acrolein [PMID 32699268]; alpha-pinene [PMID 32699268]; aristolochic acid A [PMID 33212167]; benzo[a]pyrene [PMID 27901495]; bisphenol A [PMID 31675489]; caffeine [PMID 35688186]; cobalt dichloride [PMID 19320972, 19376846]; coumarin [PMID 35688186]; cyclosporin A [PMID 20106945, 27989131]; doxorubicin [PMID 29803840]; enzyme inhibitor [PMID 23301498]; genistein [PMID 27156127]; hexadecanoic acid [PMID 28073184]; isobutanol [PMID 29432896]; ivermectin [PMID 32959892]; lead(0) [PMID 19921347]; methyl methanesulfonate [PMID 23649840].
NELFE is affected by ozone [PMID 32699268]; paracetamol [PMID 25704631]; quercetin [PMID 21632981]; ribonucleotide; temozolomide [PMID 31758290]; tetrahydropalmatine [PMID 20109541]; valproic acid [PMID 29154799]; volatile organic compound [PMID 32699268].
NELFE is in a complex with ESR1; RORA.